RNF166: pathway-derived functional interactions
Reactome functional interaction network. Organism: Homo sapiens.

- RNF166 is acted on by [expression control] ETS1.